Text mining of the figure suggests these Homo sapiens genes: PTGS1, PTGS2, TBXAS1, PTGIS, PTGES3, AKR1C3, PTGIR, PTGES2, PTGES, HPGD, PTGDR, PTGFR, PTGER1, PTGER4, PTGER2, PTGER3

Caption: Arachidonate-prostanoids pathway gene expression in colorectal cancer (CRC) tumors. Shown are mRNA expressions in tumors of enzymes and receptors from the arachidonate-prostanoids pathway. Numbers indicate the fold differences with normal adjacent tissue based on the The Cancer Genome Atlas (TCGA) Colon Cancer dataset.
Paper: Cyclooxygenase 2-Regulated Genes an Alternative Avenue to the Development of New Therapeutic Drugs for Colorectal Cancer. Alicia M. Hidalgo-Estévez, et al. Front Pharmacol. 2020;11:533. PMC7201075, F1
Pathway figure: Arachidonate-prostanoids pathway gene expression in colorectal cancer (CRC) tumors
